Caption: Insulin signaling pathway in healthy brain.
Paper: Insulin and Insulin Resistance in Alzheimer’s Disease. Aleksandra Sędzikowska, et al. Int J Mol Sci. 2021 Sep;22(18):9987. PMC8472298, F1
Pathway figure: Insulin and Insulin Resistance in Alzheimer’s Disease
